Reaction: alpha,alpha-trehalose + a mycolyl-arabinogalactan-peptidoglycan complex = alpha, alpha'-trehalose 6-alpha-mycolate + a mycobacterial arabinogalactan
Not balanced or not checked.
Compounds:
- alpha,alpha-trehalose (MNXM1364185; chebi:16551), C12H22O11, charge 0, SMILES OC[C@H]1O[C@H](O[C@H]2O[C@H](CO)[C@@H](O)[C@H](O)[C@H]2O)[C@H](O)[C@@H](O)[C@@H]1O
- a mycolyl-arabinogalactan-peptidoglycan complex (MNXM19486; metacycM:CPD1G-1531), C83H159O7*, charge 0, SMILES [*]O[C@@H]1O[C@H](COC(=O)C(CCCCCCCCCCCCCCCCCCCCCCCCCC)[C@H](O)CCCCCCCCCCCCCCCC2CC2CCCCCCCCCCC2CC2CCCCCCCCCCCCCCCCCC)[C@@H](O)[C@@H]1O
- alpha, alpha'-trehalose 6-alpha-mycolate (MNXM147327; metacycM:CPD1G-1344), C90H172O13, charge 0, SMILES CCCCCCCCCCCCCCCCCCCCCCCCCCC(C(=O)OC[C@H]1O[C@H](O[C@H]2O[C@H](CO)[C@@H](O)[C@H](O)[C@H]2O)[C@H](O)[C@@H](O)[C@@H]1O)[C@H](O)CCCCCCCCCCCCCCCC1CC1CCCCCCCCCCC1CC1CCCCCCCCCCCCCCCCCC
- a mycobacterial arabinogalactan (MNXM6334; metacycM:Mycobacterial-Arabinogalactans), C5H9O5*, charge 0, SMILES [*]O[C@@H]1O[C@H](CO)[C@@H](O)[C@@H]1O

The same reaction in each source database:
- MetaCyc: a mycobacterial arabinogalactan + alpha, alpha'-trehalose 6-alpha-mycolate => a mycolyl-arabinogalactan-peptidoglycan complex + alpha,alpha-trehalose
- ModelSEED: Mycobacterial-Arabinogalactans + CPD1G-1344 = TRHL + MAPc

Names: trehalose-mono-mycolate O-mycolyltransferase; RXN1G-1633.c
EC numbers: 2.3.1; 2.3.1.-
Source identifiers: MetaCyc RXN1G-1633, ModelSEED rxn26572
MetaNetX MNXR123489
